Bile acid biosynthesis in Lactobacillus acidophilus

Class: Lipid metabolism

Member: Conjugated bile acid hydrolase, gene bsh, UniProt A5HKP3, EC 3.5.1.-, 3.5.1.74, 3.5.1.24
  taurocholate + H2O => cholate + taurine [RHEA:47108] PMID:18388461
  taurodeoxycholate + H2O => deoxycholate + taurine [RHEA:47556] PMID:18388461
  taurochenodeoxycholate + H2O => chenodeoxycholate + taurine [RHEA:16309] PMID:18388461
  glycocholate + H2O = cholate + glycine [RHEA:19353] PMID:25526498
  Regulation: Glycocholate hydrolysis is inhibited by various previously identified BSH inhibitors, including KIO(3), NaHIO(3), NaIO(4), CuCl(2), menadione, riboflavin, gossypetin, and the antibiotics oxytetracycline, demeclocycline hydrochloride and methacycline hydrochloride.
  Evidence for the pathway: curator inference (PMID:18388461)
